Pathway figure: ApoEVs orchestrate angiogenesis and osteogenic coupling for bone regeneration
Paper: Apoptotic extracellular vesicles act as master regulators of the bone healing niche. Yadong Guo, et al. J Nanobiotechnology. 2026;24(NA). PMC13200413, F4
Possible Homo sapiens genes, matched automatically to the figure's text: CA1, FOS, STC1, EMCN

Caption: ApoEVs orchestrate angiogenesis and osteogenic coupling for bone regeneration. (A) RBC- and platelet-derived ApoEVs directly stimulate osteogenesis. Following vascular injury, apoptotic red blood cells release RBC-ApoEVs that deliver carbonic anhydrase 1 (CA1) to human bone marrow stromal cells (hBMSCs), activating the P38 MAPK pathway to enhance osteogenic differentiation. Similarly, platelet-derived ApoEVs (PLT-ApoEVs) upregulate GOLPH2 to induce AKT phosphorylation in MSCs, facilitating bone repair. (B) PDLSC-derived ApoEVs promote angiogenic-osteogenic coupling. PDLSCs-ApoEVs activate the MAPK1/3 pathway in human umbilical vein endothelial cells, inducing the transcription factor FOS and subsequent upregulation of stanniocalcin 1 (STC1). This STC1-mediated signaling cascade concurrently enhances both angiogenesis and osteogenesis, accelerating bone repair. (C) Mononuclear preosteoclasts (pOC-ApoEVs) drive type H vessel formation. pOC-ApoEVs, inheriting pro-angiogenic cargo, deliver platelet-derived growth factor BB (PDGF-BB) to endothelial progenitor cells (EPCs). This targeted delivery promotes the formation of type H vessels, a specialized capillary subtype critical for coupling angiogenesis to bone formation. Panels A-C created with Figdraw.com under academic license
